Caption: Suggested catalytic pathway for CO2 reduction
Paper: Mechanistic insights on CO2 fixation via electrochemical and photocatalytic reduction. Sawaira Altaf, et al. RSC Adv. 2025 Sep 30;15(43). PMC12481243, S4
Pathway figure: Suggested catalytic pathway for CO2 reduction
